Curated chemical-gene interactions, Comparative Toxicogenomics Database
Organism: Rodentia

Effects on cell and tissue processes:
- [the compound co-treated with Calcium] results in increased protein kinase C activity, in Brain (PMID 2706741)

Compound: Toxaphene (MeSH D014112)
